microRNA: ath-miR159a
Species: Arabidopsis thaliana
Database: miRTarBase
Content: experimentally tested microRNA to target interactions; genes are those of the organism named

Repressed targets with strong evidence (1):
- MYB33 (myb domain protein 33): Degradome sequencing, GUS reporter assay, qRT-PCR (site TGGAGCTCCCTTCATTCCAAT); PMID 24626050
